An enzyme class
Reactions measured:
- NAD+ + L-Dihydroorotate <-> NADH + H+ + Orotate

EC 1.3.1.14, dihydroorotate dehydrogenase (NAD+) (SABIO-RK enzyme)
Other names: (S)-dihydroorotate:NAD+ oxidoreductase; orotate reductase (NADH); orotate reductase (NADH2); DHOdehase (ambiguous); DHOD (ambiguous); DHODase (ambiguous); dihydroorotate oxidase, pyrD (gene name)
Class: Oxidoreductases > Acting on the CH-CH group of donors > With NAD(+) or NADP(+) as acceptor